A KEGG ortholog group

[Pathways]
MAPK signaling pathway - fly (map04013)

[Diseases]
Familial adult myoclonic epilepsy (H02213)

Name of this ortholog: sterile alpha motif domain-containing protein 10/12
KEGG ortholog K28209
Symbol: SAMD10_12, AVE

[Genes in model organisms]
Homo sapiens (human): SAMD10, SAMD12
Mus musculus (house mouse): Samd10, Samd12
Drosophila melanogaster (fruit fly): ave
Caenorhabditis elegans (nematode): ave-1
Rattus norvegicus (rat): Samd12, Samd10
Danio rerio (zebrafish): samd10a, samd12

[References]
Ishiura H et al. Expansions of intronic TTTCA and TTTTA repeats in benign adult familial myoclonic epilepsy. Nat Genet 50:581-590 (2018) doi:10.1038/s41588-018-0067-2
Roignant JY et al. The novel SAM domain protein Aveugle is required for Raf activation in the Drosophila EGF receptor signaling pathway. Genes Dev 20:795-806 (2006) doi:10.1101/gad.1390506
